MNXR175074: xenobiotic-transporting ATPase

Reaction: 10-deoxymethynolide [side 1] + H(+) [side 2] + ADP [side 2] + phosphate [side 2] = 10-deoxymethynolide [side 2] + ATP [side 2] + H2O [side 2]
Mass and charge balanced. Transport between compartments.
Compounds:
- 10-deoxymethynolide (MNXM1363837; chebi:29461), C17H28O4, charge 0, SMILES CC[C@H]1OC(=O)[C@H](C)[C@@H](O)[C@@H](C)C[C@@H](C)C(=O)/C=C/[C@H]1C
- H(+) (MNXM1; mnx:PROTON), H, charge 1, SMILES [H+]
- ADP (MNXM40333; chebi:456216), C10H12N5O10P2, charge -3, SMILES NC1=NC=NC2=C1N=CN2[C@@H]1O[C@H](COP(=O)([O-])OP(=O)([O-])[O-])[C@@H](O)[C@H]1O
- phosphate (MNXM9; chebi:43474), HO4P, charge -2, SMILES [H]OP(=O)([O-])[O-]
- ATP (MNXM3; chebi:30616), C10H12N5O13P3, charge -4, SMILES NC1=NC=NC2=C1N=CN2[C@@H]1O[C@H](COP(=O)([O-])OP(=O)([O-])OP(=O)([O-])[O-])[C@@H](O)[C@H]1O
- H2O (WATER; mnx:WATER), H2O, charge 0, SMILES [H]O[H]
EC numbers: 3.6.3.44 (Transferred entry: 7.6.2.2)

The same reaction in each source database:
- ModelSEED rxn18771 (xenobiotic-transporting ATPase; 3.6.3.44-RXN.ce.metaexp.CPD-13831_CPD-13831; ATP phosphohydrolase (steroid-exporting); ATP phosphohydrolase (xenobiotic-exporting); MDR protein; P-glycoprotein; PDR protein; multidrug-resistance protein; pleiotropic-drug-resistance protein; steroid-transporting ATPase): H2O [inside] + ATP [inside] + 10-Deoxymethynolide [inside] = ADP [inside] + Phosphate [inside] + H+ [inside] + 10-Deoxymethynolide [outside]
